Organism: Bacillus mycoides (strain KBAB4) (Bacillus weihenstephanensis)

Sub-pathway: L-kynurenine from L-tryptophan
Step 1 of 2: Tryptophan 2,3-dioxygenase, gene kynA (BcerKBAB4_2557), UniProt A9VHP7, EC 1.13.11.11
  L-tryptophan + O2 = N-formyl-L-kynurenine [RHEA:24536]
  Cofactors: heme
  Evidence for the pathway: by sequence model
Step 2 of 2: Kynurenine formamidase, gene kynB (BcerKBAB4_2558), UniProt A9VHP8, EC 3.5.1.9
  N-formyl-L-kynurenine + H2O = L-kynurenine + formate + H(+) [RHEA:13009]
  Cofactors: Zn(2+)
  Function: Catalyzes the hydrolysis of N-formyl-L-kynurenine to L-kynurenine, the second step in the kynurenine pathway of tryptophan degradation.
  Evidence for the pathway: by sequence model

Pathway: L-tryptophan degradation via kynurenine pathway (amino-acid degradation) in Bacillus mycoides (strain KBAB4) (Bacillus weihenstephanensis).
